L-methionine biosynthesis via de novo pathway in Shewanella sp. (strain W3-18-1)

Class: Amino-acid biosynthesis

Sub-pathway: O-succinyl-L-homoserine from L-homoserine
Step 1 of 1: Homoserine O-succinyltransferase, gene metAS (Sputw3181_2706), UniProt A1RLI0, EC 2.3.1.46
  L-homoserine + succinyl-CoA = O-succinyl-L-homoserine + CoA [RHEA:22008]
  Location: Cytoplasm
  Evidence for the pathway: by sequence model
